Caption: Factors affecting root development. This diagram illustrates the conserved signal transduction cascades in fruit crop roots under abiotic (water deficit, nutrient fluctuation, salinity, etc.) and biotic (insect, virus, fungal, and bacterial pathogens) stresses. Abiotic stress triggers the ABA/ET (abscisic acid/ethylene) signaling pathway, which enhances tolerance by regulating osmotic balance and antioxidant capacity, thereby reducing oxidative damage. Biotic stress activates the SA/JA (salicylic acid/jasmonic acid) defense pathway, initiating the plant immune response. Both stress types converge on shared downstream signaling components, including genotype-dependent hormonal regulation, Ca2+, and ROS production, which collectively modulate root development and stress adaptation
Paper: Root-Specific Signal Modules Mediating Abiotic Stress Tolerance in Fruit Crops. Lili Xu, et al. Plants (Basel). 2026 Feb;15(3). PMC12899949, F2
Pathway figure: Factors affecting root development
